# Endoplasmic reticulum lumen
Organism: Homo sapiens
Source: UniProt location, location

Members (66):
1. CALR, CALR3, CCDC134, CERCAM, CES1, CES2, CES3, COLGALT1, COLGALT2, CYP2W1, DNAJB11, DNAJB9, DNAJC10, EDEM2, EDEM3, EOGT, ERLEC1, ERP27, ERP29, ERP44, FKBP10, FKBP14, FKBP7, FLT3, FOXRED2, H6PD, HSP90B1, HSPA5, HYOU1, JMJD8, MANF, MINPP1, MZB1, OS9, P4HA1, P4HA2, P4HA3, P4HB, PDIA2, PDIA3, PDIA4, PDIA5, PDIA6, PLOD3, POGLUT1, POGLUT2, POGLUT3, RCN1, RCN2, RCN3
2. RNASET2, SDF2L1, SELENOF, SERPINH1, SIL1, SUMF1, SUMF2, TOR1A, TOR1B, TOR2A, TOR3A, TXNDC12, TXNDC16, TXNDC5, UGGT1, UGGT2